microRNA: mmu-miR-5101
Species: Mus musculus
Database: miRTarBase
Content: experimentally tested microRNA to target interactions; genes are those of the organism named

Weak evidence from HITS-CLIP, PMID 19536157 (3):
- Slc7a1 (solute carrier family 7 (cationic amino acid transporter, y+ system), member 1)
- Kcnc1 (potassium voltage gated channel, Shaw-related subfamily, member 1)
- Serpinb8 (serine (or cysteine) peptidase inhibitor, clade B, member 8)

Weak evidence from HITS-CLIP, PMID 21258322 (14):
- Bdnf (brain derived neurotrophic factor)
- Dusp8 (dual specificity phosphatase 8)
- Erich5 (glutamate rich 5)
- Esp6 (exocrine gland secreted peptide 6)
- Gabrb2 (gamma-aminobutyric acid type A receptor subunit beta 2)
- Kif1c (kinesin family member 1C)
- Mau2 (MAU2 sister chromatid cohesion factor)
- Med16 (mediator complex subunit 16)
- Nav1 (neuron navigator 1)
- Nsd3 (nuclear receptor binding SET domain protein 3)
- Pappa (pregnancy-associated plasma protein A)
- Rp2 (retinitis pigmentosa 2 homolog)
- Timm17b (translocase of inner mitochondrial membrane 17b)
- Ube2c (ubiquitin-conjugating enzyme E2C)

Weak evidence from HITS-CLIP, PMID 23142080 (30):
Nfib, Banp, Prkd3, Ctbp2, Sparc, Runx2, Rpp14, Jakmip2, Snhg11, Mtf2, Npm3, Mef2c, Timp2, Sack1e, Kif23, Tenm2, D930020B18Rik, Rprd2, Mphosph9, Ptp4a2, Mtcl3, 2900026A02Rik, Kctd14, Rgmb, Cd28,
Itih5, Prlr, Usp2, Nrxn3, Map1a

Weak evidence from HITS-CLIP, PMID 23597149 (3):
- F10 (coagulation factor X)
- Rcan2 (regulator of calcineurin 2)
- Dcc (DCC netrin 1 receptor)

Weak evidence from HITS-CLIP, PMID 25083871 (128):
Slc30a4 Dusp3 Mmp11 Rfx3 Sertad2 Il5ra Ttk Fgd5 Hyal1 Tnrc6b Ccdc167 Baiap2 A830018L16Rik Slc24a2 Rufy2 Actn1 Mthfd2 Cldn1 Fam111a Rad18 Neurod2 Vsx1 Mettl9 Crebrf Cd300a
Amer1 Prtg Sppl2a Slc35f3 Gldn Nr1h5 Fam181b Gprc5c Med13 Ppp2r5e Ncoa7 Qki Rundc3b Gm5347 Cd55 Sgpp2 Rlig1 Jakmip1 Mfhas1 Brd8 Frmpd4 Gpr150 Dcun1d1 Gmip Unc79
Eps15 Ttc41 Ildr2 Kif11 Enpp1 Foxp2 Aurkb Zbtb35 Pabir2 Eif2s2 Egfr Tmed5 Nab1 Gtf2h2 Ranbp10 Daam1 Diaph2 Ctnnd1 Ago4 Wdr43 Pigh Rab8b Zfp280d Efna5 Rtn3
G3bp2 Slc7a14 Arpc4 Agl Nedd4l Hnrnpa0 Pik3r3 Fam168b Arhgef2 5730455P16Rik Mex3b Id1 Rmi2 Tecpr2 Mtf1 Ark2c Ms4a6c Lypla1 Gmeb1 Cbfa2t3 Camta1 Tspan18 Tpm3 Nr4a2 Ice2
Zim1 Phf21a Zfp867 Adgrl3 Ssr1 Col8a1 Ndufaf7 Kitl Xcr1 Gnal Brd4 Ddx11 Cdh4 Asb7 Hif1a Synj1 Ptprg Magea5 Galntl6 Elavl4 Six6 Arhgef3 Spc24 Foxp1 Atxn1
St18 Btg1 Rem1
